5'-Deoxy-5-fluorouridine
KEGG compound C12739
Also called: Doxifluridine

[Properties]
- Formula: C9H11FN2O5
- Exact mass: 246.0652
- Mol weight: 246.19

[Reactions]
- 5'-Deoxy-5-fluorocytidine + H2O <=> 5'-Deoxy-5-fluorouridine + Ammonia (R08221, EC 3.5.4.5)
- 5'-Deoxy-5-fluorouridine + Orthophosphate <=> 5-FU + 5-Deoxyribose-1-phosphate (R08222, EC 2.4.2.4)

[Pathways]
- Drug metabolism - other enzymes (map00983)

[Classification]
- Prodrugs [br08324.html]

[Comment]
- Same as: D01309

[Cross-references]
- CAS: 3094-09-5
- PubChem: 583128
- ChEBI: 31521
- J-GLOBAL: J7.679A
